DUMP biosynthesis in Legionella pneumophila (strain Lens)

Class: Pyrimidine metabolism

Sub-pathway: dUMP from dCTP (dUTP route)
Step 1 of 2: dCTP deaminase, gene dcd (lpl2885), UniProt Q5WSJ3, EC 3.5.4.13
  dCTP + H2O + H(+) = dUTP + NH4(+) [RHEA:22680]
  Evidence for the pathway: by sequence model
Step 2 of 2: Deoxyuridine 5'-triphosphate nucleotidohydrolase, gene dut (lpl2407), UniProt Q5WTW6, EC 3.6.1.23
  dUTP + H2O = dUMP + diphosphate + H(+) [RHEA:10248]
  Cofactors: Mg(2+)
  Function: This enzyme is involved in nucleotide metabolism: it produces dUMP, the immediate precursor of thymidine nucleotides and it decreases the intracellular concentration of dUTP so that uracil cannot be incorporated into DNA.
  Evidence for the pathway: by sequence model
